Prader-Willi and Angelman syndrome
Organism: Homo sapiens. WikiPathways WP3998.
Classified as: Prader-Willi syndrome; disease pathway; Angelman syndrome

Prader-Willi syndrome (PWS) and Angelman syndrome (AS) are diseases that are both caused by a deletion in the same region of chromosome 15, namely  15q11-q13 (exact position chr15:22805313-28390339 (GRCh37) taken from Kirov et al. 2014 and literature cited there). Due to methylation patterns however, different genes are responsible for the two syndromes. This pathway depicts the currently known downstream molecular interactions of several of the genes involved in PWS and/or AS. For this chromosomal region, also duplications are known. 

The colours of the pathway sections correspond to the colours of the genes on top. Dashed lines indicate a gap between a component and the downstream pathway. A rectangle is drawn to improve the clarity of the pathway; darker colours indicate that this particular part is derived from research in other animals than humans.

A detailed description of the pathway has been published by Ehrhart et al.. The published version is WP3998-94544.

Proteins on this pathway have targeted assays available via the CPTAC Assay Portal.

Steps of the pathway:
- chr15:22805313 leads to telomere
- SNURF-SNRPN -> SNRPN (transcription/translation)
- SNURF-SNRPN -> SNURF (transcription/translation)
- SNRPN is converted to Spliceosomal A complex
- Spliceosomal A complex stimulates [mRNA processing Major splicing pathway]
- MKRN3 inhibits NKB (dashed line)
- MKRN3 inhibits GNRH1 (24-33) (dashed line)
- NKB binds NK3R (TACR3)
- NK3R (TACR3) stimulates KISS1
- KISS1 stimulates GNRH1 (24-33)
- GNRH1 (24-33) stimulates LHB:CGA complex
- GNRH1 (24-33) stimulates FSHB:CGA complex
- MAGEL2 leads to MAGEL2
- MAGEL2 inhibits [Proteasome degradation pathway]
- MAGEL2 stimulates Leptin mediated depolarisation of POMC neurons (dashed line)
- MAGEL2 leads to BBS4
- MAGEL2 binds FEZ2:FEZ1 (STT3A-AS1) complex
- MAGEL2 stimulates Development of hypothalamic anorexigenic circuits (dashed line)
- [Proteasome degradation pathway] cleaves FEZ2:FEZ1 (STT3A-AS1) complex
- BBS4 -- BBS4
- GOLGA8S leads to unknown function
- GOLGA6L2 leads to unknown function
- NPAP1 binds NUP42:NUP155:TPR:NUP214:NUP62:NUP153:RANBP2:NUP98:SEC13:NUP107:RAE1:NUP160:GLE1:NUP188:NUP54:NUP93:NUP43:NUP37:NUP35:NUP210:NUP133:AHCTF1:NUP205:SEH1L:POM121:NUP88:NDC1:NUP58:NUP85:AAAS:NUP50:nuclear pore complex complex (PMID 22694955)
- TUBGCP5 binds TUBGCP2:TUBGCP3:TUBGCP4:TUBGCP5:TUBGCP6:Gamma-tubulin ring complex complex (PMID 29499229)
- CYFIP1 stimulates (FMR1, EIF4E) (PMID 11438699)
- NIPA2 binds Metabolite
- NIPA1 binds Metabolite
- SNORD116@ leads to NHLH2 + PCSK1 (dashed line)
- NHLH2 stimulates PCSK1
- PCSK1 -- PCSK1
- NDN leads to NDN
- NDN binds MSX1 (found for GT1-7 cells; PMID 18930956)
- NDN inhibits [Proteasome degradation pathway]
- NDN leads to BBS4
- NDN binds FEZ2:FEZ1 (STT3A-AS1) complex
- NDN stimulates Neurite outgrowth (found for PC12 cells after NGF stimulation; PMID 15649943)
- MSX1 stimulates GNRH1 (found for GT1-7 cells; PMID 18930956)
- SNORD115@ inhibits Alternate splicing (PMID 27931246)
- SNORD115@ binds Va RNA (found for POMC neurons; PMID 27931246)
- Alternate splicing modifies (Exon I RNA, II RNA, III RNA, IV RNA, Va RNA, Vb RNA, VI RNA)
- GABRG3 -> GABA(A) receptor subunit gamma (GABRG2:GABRG1:GABRG3 complex) (transcription/translation) (stimulated by GABRB3)
- GABA(A) receptor subunit gamma (GABRG2:GABRG1:GABRG3 complex) binds [GABA(A) receptor]
- [GABA(A) receptor] inhibits Hypersensitive behaviour; Cleft palate; Epilepsy (dashed line; found for GABRB3(tm1Geh) mouse strain; PMID 9108119)
- UBE3A binds E2F1:UBE3A complex
- E2F1:UBE3A complex inhibits CDC6
- CDC6 inhibits Transcription of INK4/ARF locus
- Transcription of INK4/ARF locus -> p16-INK4a (CDKN2A) (transcription/translation)
- Transcription of INK4/ARF locus -> ARF (CDKN2A) (transcription/translation)
- p16-INK4a (CDKN2A) -- p16-INK4a (CDKN2A)
- ARF (CDKN2A) inhibits MDM2
- MDM2 inhibits p53 (TP53)
- p53 (TP53) stimulates [G2/M arrest]
- p53 (TP53) stimulates [Apoptosis]
- HERC2 stimulates OCA2 (PMID 22065085)
- HERC2 stimulates ([DNA repair pathways], UBE2N, RNF8) (PMID 20023648)
- OCA2 -> P-protein (OCA2) (transcription/translation) (stimulated by GABRB3)
- GABRA5 -> GABA(A) receptor subunit alpha-5 (GABRA5) (transcription/translation) (stimulated by GABRB3)
- GABA(A) receptor subunit alpha-5 (GABRA5) binds [GABA(A) receptor]
- GABRB3 stimulates Stem cell differentiation (dashed line; found for mouse ESCs/NCSCs; PMID 28009282)
- GABRB3 -> GABA(A) receptor subunit beta-3 (GABRB3) (transcription/translation)
- Stem cell differentiation modifies Melanocytes (dashed line)
- GABA(A) receptor subunit beta-3 (GABRB3) binds [GABA(A) receptor]
- HTR2C -> HTR2C mRNA (transcription/translation) (stimulated by SNORD115@)
- HTR2C mRNA -> HTR2C (transcription/translation)
- DLX5 stimulates GNRH1 (PMID 18930956)
- Spliceosomal E complex is converted to Spliceosomal A complex
- Adenosine-to-inosine RNA-editing modifies (Exon I RNA, II RNA, III RNA, IV RNA, Va RNA, Vb RNA, VI RNA)
- E2F1 stimulates CDC6
- Insulin (25-110) is converted to Insulin (57-87)
- Insulin (25-110) is converted to Insulin B chain (25-54) (catalysed by PCSK1:Ca²⁺ complex)
- L-tyrosine is converted to L-dopaquinone (catalysed by Tyrosinase; stimulated by P-protein (OCA2), SLC45A2)
- L-dopaquinone stimulates [Melanin biosynthesis]
- BDNF (1-247) is converted to BDNF (129-247) (catalysed by PCSK1:Ca²⁺ complex)
- Oxytocin-neurophysin 1 (1-125) (OXT) is converted to Oxytocin (20-28) (OXT) (catalysed by PCSK1:Ca²⁺ complex)
- POMC (1-241) is converted to POMC (138-150) (catalysed by PCSK1:Ca²⁺ complex)
- FEZ1 (STT3A-AS1) leads to Molecular motor kinesin (PMID 15649943)
- FEZ1 (STT3A-AS1) leads to Neurite/axonal outgrowth (evidence found in Ndn(tm2Stw) mice embryos (C57BL/6J line); PMID 15649943)
- FEZ1 (STT3A-AS1) -- FEZ1 (STT3A-AS1) (found for PC12 cells after NGF stimulation; PMID 15649943)
- Molecular motor kinesin leads to Axonal transport
- FEZ1 (STT3A-AS1) stimulates Neurite outgrowth
- GABA(A) receptor subunit delta (GABRD) binds [GABA(A) receptor]
- PCM1:BBS4 complex leads to Dynein microtubule based molecular motor
- Dynein microtubule based molecular motor leads to Formation of centrosomal microtubule organising centre
- GABA(A) receptor subunit rho (GABRR1:GABRR2:GABRR3 complex) binds [GABA(A) receptor]
- NGF stimulates Neurite outgrowth
- PRKCZ stimulates FEZ1 (STT3A-AS1) (found for PC12 cells after NGF stimulation; PMID 15649943)
- Ghrelin (1-117) (GHRL) is converted to Ghrelin (24-51) (GHRL) (catalysed by PCSK1:Ca²⁺ complex)
- GNRH1 (24-92) is converted to GNRH1 (24-33) (catalysed by PCSK1:Ca²⁺ complex)
- GHRH (1-108) is converted to GHRH (32-75) (catalysed by PCSK1:Ca²⁺ complex)
- CDKN2B:p16-INK4a (CDKN2A):CDKN2C complex inhibits CCND1:CCND2:CDK4 complex
- CDKN2B:p16-INK4a (CDKN2A):CDKN2C complex inhibits CCND1:CCND2:CDK6 complex
- CCND1:CCND2:CDK4 complex inhibits RB1
- RB1 inhibits E2F1
- E2F1 stimulates [G1/S progression]
- CCND1:CCND2:CDK6 complex inhibits RB1
- MDM4 inhibits p53 (TP53)

Also drawn, without a connecting line: PWRN4; PWRN2; PWRN3; SNORD109B; MIR4508; IPW (SNHG14); SNORD64; SNORD108; PWAR6 RNA; SNORD109A; PWRN1 (PWRN3); ATP10A; II RNA; IV RNA; III RNA; Vb RNA; Insulin A chain (90-110)

Gene products (115): PWRN4, PWRN2, PWRN3, TUBGCP2, TUBGCP3, TUBGCP4, TUBGCP5, TUBGCP6, NUP42, NUP155, TPR, NUP214, NUP62, NUP153, RANBP2, NUP98, SEC13, NUP107, RAE1, NUP160, GLE1, NUP188, NUP54, NUP93, NUP43, NUP37, NUP35, NUP210, NUP133, AHCTF1, NUP205, SEH1L, POM121, NUP88, NDC1, NUP58, NUP85, AAAS, NUP50, HTR2C, FMR1, GOLGA6L2, EIF4E, GOLGA8S, PWAR6, UBE2N, MIR4508, RNF8, SLC45A2, GABRD, HERC2, CCND1, LHB, MDM4, CDKN2A, FSHB, CCND2, GABRB3, RB1, CDKN2B, CDC6, TACR3, KISS1, OCA2, CGA, TYR, TP53, MDM2, CDK4, NKB, GABRA5, SNHG14, SNORD116@, MAGEL2, CYFIP1, GHRH, PCSK1, NHLH2, INS, POMC, OXT, GABRG3, GHRL, SNORD115@, NIPA2, GNRH1, NIPA1, ATP10A, SNORD108, SNURF, SNRPN, NDN, UBE3A, BDNF, MKRN3, NPAP1, SNORD64, SNORD109A, SNORD109B, E2F1, CDKN2C, CDK6, MSX1, DLX5, FEZ2, PCM1, STT3A-AS1, BBS4, NGF, PRKCZ, GABRR1, GABRR2, GABRR3, GABRG2, GABRG1

Small molecules: Metabolite, L-dopaquinone (CHEBI:16852), L-tyrosine (CHEBI:58315), Ca²⁺ (CHEBI:29108)

Linked pathways: GABA(A) receptor; DNA repair pathways; Signaling pathway in Glioblastoma; G2/M arrest; Melanin biosynthesis; G1/S progression; Apoptosis; Peptide hormone biosynthesis; mRNA processing Major splicing pathway; Synthesis, secretion and deacylation of ghrelin; Insulin processing; Proteasome degradation pathway
Diagram labels: PWS region; Non-imprinted; Non-imprinted identical with 15q11.2 CNV region; AS region; chr15:28390339; mim-conversion: Conversion of one component into another (e.g. prohormone - hormone); Full-length 5HT2C receptors; HTR2C pre-mRNA; SNORD115; mim-cleavage: The indicated component or pathway causes the following component or complex to break; RB signalling; Gene product; Metabolites; Pathway; RNA; RNA gene; Gene or gene product; Small molecule, chemical or metabolite; Refers to an existing pathway that is involved; Luteinizing hormone; Follicle stimulating hormone
Literature for components:
- NKB: PMID 25957321, 21914775
- SNORD116@: PMID 27941249
- MAGEL2: PMID 15649943, 23341784, 27288456, 25002992
- GABRB3: PMID 28009282, 9108119
- Insulin (25-110): PMID 8019699, 27941249
- SNORD115@: PMID 27931246
- NDN: PMID 15649943, 9971736, 18930956
- UBE3A: PMID 28074012
- MKRN3: PMID 25957321
- OCA2: PMID 28009282
References:
- Brange J et al. (1993) Insulin structure and stability. Pharm Biotechnol. PMID 8019699
- Homanics GE et al. (1997) Mice devoid of gamma-aminobutyrate type A receptor beta3 subunit have epilepsy, cleft palate, and hypersensitive behavior. Proc Natl Acad Sci U S A. PMID 9108119
- Burns CM et al. (1997) Regulation of serotonin-2C receptor G-protein coupling by RNA editing. Nature. PMID 9153397
- Delahanty RJ et al. (2016) Beyond Epilepsy and Autism: Disruption of GABRB3 Causes Ocular Hypopigmentation. Cell Rep. PMID 28009282
- Ehrhart F et al. (2018) Prader-Willi Syndrome and Angelman Syndrome: Visualisation of the molecular pathways for two chromosomal disorders World J Biol Psychiatry. PMID 29425059
- Schenck A et al. (2001) A highly conserved protein family interacting with the fragile X mental retardation protein (FMRP) and displaying selective interactions with FMRP-related proteins FXR1P and FXR2P. Proc Natl Acad Sci U S A. PMID 11438699
- Kuroda S et al. (1999) Mammalian homologue of the Caenorhabditis elegans UNC-76 protein involved in axonal outgrowth is a protein kinase C zeta-interacting protein. J Cell Biol. PMID 9971736
- Neumann LC et al. (2012) The imprinted NPAP1/C15orf2 gene in the Prader-Willi syndrome region encodes a nuclear pore complex associated protein. Hum Mol Genet. PMID 22694955
- (1999) Mammalian homologue of the Caenorhabditis elegans UNC-76 protein involved in axonal outgrowth is a protein kinase C zeta-interacting protein. J Cell Biol.
- Lee S et al. (2005) Essential role for the Prader-Willi syndrome protein necdin in axonal outgrowth. Hum Mol Genet. PMID 15649943
- Burnett LC et al. (2017) Deficiency in prohormone convertase PC1 impairs prohormone processing in Prader-Willi Syndrome J Clin Invest. PMID 27941249
- Abreu AP et al. (2015) A new pathway in the control of the initiation of puberty: the MKRN3 gene. J Mol Endocrinol. PMID 25957321
- Colmers WF et al. (2013) Leptin signaling defects in a mouse model of Prader-Willi syndrome: An orphan genetic obesity syndrome no more? Rare Dis. PMID 25002992
- Mercer RE et al. (2013) Magel2 is required for leptin-mediated depolarization of POMC neurons in the hypothalamic arcuate nucleus in mice. PLoS Genet. PMID 23341784
- Bekker-Jensen S et al. (2010) HERC2 coordinates ubiquitin-dependent assembly of DNA repair factors on damaged chromosomes. Nat Cell Biol. PMID 20023648
- Lee S et al. (2005) Essential role for the Prader-Willi syndrome protein necdin in axonal outgrowth Hum Mol Genet. PMID 15649943
- Maillard J et al. (2016) Loss of Magel2 impairs the development of hypothalamic Anorexigenic circuits. Hum Mol Genet. PMID 27288456
- Navarro VM et al. (2011) Regulation of NKB pathways and their roles in the control of Kiss1 neurons in the arcuate nucleus of the male mouse. Endocrinology. PMID 21914775
- mRNA splicing - major pathway Reactome; R-HSA-72163.2. DOI 10.3180/R-HSA-72163.3
- Canton H et al. (1996) Identification, molecular cloning, and distribution of a short variant of the 5-hydroxytryptamine2C receptor produced by alternative splicing. Mol Pharmacol. PMID 8863824
- Donnelly MP et al. (2012) A global view of the OCA2-HERC2 region and pigmentation. Hum Genet. PMID 22065085
- Miller NL et al. (2009) Necdin, a Prader-Willi syndrome candidate gene, regulates gonadotropin-releasing hormone neurons during development. Hum Mol Genet. PMID 18930956
- Chumová J et al. (2018) γ-Tubulin has a conserved intrinsic property of self-polymerization into double stranded filaments and fibrillar networks. Biochim Biophys Acta Mol Cell Res. PMID 29499229
- Garfield AS et al. (2016) Increased alternate splicing of Htr2c in a mouse model for Prader-Willi syndrome leads disruption of 5HT2Creceptor mediated appetite. Mol Brain. PMID 27931246
- Gamell C et al. (2017) Reduced abundance of the E3 ubiquitin ligase E6AP contributes to decreased expression of the INK4/ARF locus in non-small cell lung cancer. Sci Signal. PMID 28074012